MNXR96386: Fatty acid biosynthesis (n-C16:0)

Reaction: 6 CO2 + 14 NADP(+) + palmitoyl-[acyl-carrier protein] + 6 acyl carrier protein + 7 H2O = acetoacetyl-[acp] + 6 carboxyacetyl-[acyl-carrier protein] + 14 NADPH
Not balanced or not checked.

The same reaction in each source database:
- BiGG C160SN (Fatty acid biosynthesis (n-C16:0)): 6 Acyl carrier protein + 6 CO2 CO2 + 7 H2O H2O + 14 Nicotinamide adenine dinucleotide phosphate + Palmitoyl-ACP (n-C16:0ACP) = Acetoacetyl-ACP + 20 H+ + 6 Malonyl-[acyl-carrier protein] + 14 Nicotinamide adenine dinucleotide phosphate - reduced
